S-nitroso-L-cysteinyl-[protein] (cpd43127) in ModelSEED biochemistry

Formed in:
- L-cysteinyl-[protein] + S-nitroso-L-cysteinyl-[GAPDH] <=> L-cysteinyl-[GAPDH] + S-nitroso-L-cysteinyl-[protein] (rxn56142)
- L-cysteinyl-[protein] + S-nitroso-L-cysteinyl-[NO transferase protein] <=> S-nitroso-L-cysteinyl-[protein] + L-cysteinyl-[NO transferase protein] (rxn56251)